MNXR167321: reaction in the MetaNetX namespace

Reaction: hexadecanoyl-CoA + 1-dodecanoyl-sn-glycero-3-phosphocholine = 1-dodecanoyl-2-hexadecanoyl-sn-glycero-3-phosphocholine + CoA
Mass and charge balanced.
Compounds:
- hexadecanoyl-CoA (MNXM1106160; chebi:57379), C37H62N7O17P3S, charge -4, SMILES CCCCCCCCCCCCCCCC(=O)SCCNC(=O)CCNC(=O)[C@H](O)C(C)(C)COP(=O)([O-])OP(=O)([O-])OC[C@H]1O[C@@H](N2C=NC3=C2N=CN=C3N)[C@H](O)[C@@H]1OP(=O)([O-])[O-]
- 1-dodecanoyl-sn-glycero-3-phosphocholine (MNXM69057; chebi:74966), C20H42NO7P, charge 0, SMILES CCCCCCCCCCCC(=O)OC[C@@H](O)COP(=O)([O-])OCC[N+](C)(C)C
- 1-dodecanoyl-2-hexadecanoyl-sn-glycero-3-phosphocholine (MNXM69063; chebi:75017), C36H72NO8P, charge 0, SMILES CCCCCCCCCCCCCCCC(=O)O[C@H](COC(=O)CCCCCCCCCCC)COP(=O)([O-])OCC[N+](C)(C)C
- CoA (MNXM727276; chebi:57287), C21H32N7O16P3S, charge -4, SMILES CC(C)(COP(=O)([O-])OP(=O)([O-])OC[C@H]1O[C@@H](N2C=NC3=C2N=CN=C3N)[C@H](O)[C@@H]1OP(=O)([O-])[O-])[C@@H](O)C(=O)NCCC(=O)NCCS

The same reaction in each source database:
- Rhea 37511: 1-dodecanoyl-sn-glycero-3-phosphocholine + hexadecanoyl-CoA = 1-dodecanoyl-2-hexadecanoyl-sn-glycero-3-phosphocholine + CoA
